Reaction: Peptides (MNXM588971) + L-glutamate (MNXM741173) = L-alpha-glutamyl group (MNXM729809) + H2O (WATER)
Not balanced or not checked.
Compounds:
- Peptides (MNXM588971; seedM:cpd27839), *, charge 0, SMILES [*]
- L-glutamate (MNXM741173; chebi:29985), C5H8NO4, charge -1, SMILES [NH3+][C@@H](CCC(=O)[O-])C(=O)[O-]
- L-alpha-glutamyl group (MNXM729809; chebi:46855), C5H8NO3*, charge 0, SMILES [*]C(=O)[C@@H](N)CCC(=O)O
- H2O (WATER; mnx:WATER), H2O, charge 0, SMILES [H]O[H]

The same reaction in each source database:
- ModelSEED: H2O + L-Glutamyl-Peptides = L-Glutamate + H+ + Peptides

Names: membrane aminopeptidase II; 3.4.11.7-RXN.c; Ca2+-activated glutamate aminopeptidase; L-aspartate aminopeptidase; aminopeptidase A; aminopeptidase II; angiotensinase A; angiotensinase A2; antigen BP-1/6C3 of mouse B lymphocytes; aspartate aminopeptidase; glutamyl aminopeptidase; glutamyl peptidase
EC numbers: 3.4.11.7 (glutamyl aminopeptidase)
Source identifiers: ModelSEED rxn18037
MetaNetX MNXR174411
